An enzyme

Name of this enzyme: Deleted entry
EC 6.1.1.25
Class: Ligases > Forming carbon-oxygen bonds > Ligases forming aminoacyl-tRNA and related compounds

## Comment
* Deleted entry: lysine-tRNAPyl ligase. The tRNAPyl is now known only to be charged with pyrrolysine (cf. EC 6.1.1.26).

## History
* EC 6.1.1.25 created 2002, deleted 2012
